# conserved hypothetical protein (PA2543); also called ytfM

Organism: Pseudomonas aeruginosa PAO1
Location: Outer Membrane

## Gene Ontology
Component: outer membrane